Organism: Glaesserella parasuis serovar 5 (strain SH0165) (Haemophilus parasuis)

Member: 7-cyano-7-deazaguanine synthase, gene queC (HAPS_1387), UniProt B8F6L5, EC 6.3.4.20
  7-carboxy-7-carbaguanine + NH4(+) + 2 ATP => 7-cyano-7-carbaguanine + 2 AMP + 2 diphosphate + 2 H(+) [RHEA:27982]
  7-carboxy-7-carbaguanine + ATP + H(+) => 7-carboxyadenylyl-7-carbaguanine + diphosphate [RHEA:85175]
  7-carboxyadenylyl-7-carbaguanine + NH4(+) => 7-amido-7-carbaguanine + AMP + 2 H(+) [RHEA:85179]
  7-amido-7-carbaguanine + ATP => 7-iminomethyladenylyl-7-carbaguanine + diphosphate [RHEA:85183]
  7-iminomethyladenylyl-7-carbaguanine => 7-cyano-7-carbaguanine + AMP + H(+) [RHEA:85187]
  Cofactors: Zn(2+)
  Evidence for the pathway: by sequence model

Pathway: 7-cyano-7-deazaguanine biosynthesis (purine metabolism) in Glaesserella parasuis serovar 5 (strain SH0165) (Haemophilus parasuis).
